Pdxk: innate immunity interactions
Curated in InnateDB. Organism: Mus musculus.

- Pdxk interacts with Ppp2ca (physical association). pull down, fibroblast, embryonic fibroblast cell line, PMID 17163575